Bosentan
Canis lupus familiaris, Comparative Toxicogenomics Database, MeSH D000077300

Effects on cell and tissue processes:
- Bosentan affects regulation of blood pressure, in Arteries (PMID 9861300)
